1,8-cineole degradation

Source: MetaCyc pathway diagram

Identifier: 6-HYDROXYCINEOLE-DEGRADATION-PWY

Processes:
1. A(H2) + O2 + 1,8-cineole => 6-endo-hydroxycineole + A + H2O
2. NAD+ + 6-endo-hydroxycineole => 6-oxocineole + H+ + NADH
   catalysed by: 6-endo-hydroxycineole dehydrogenase
3. 6-oxocineole + H+ + NADPH + O2 => 1,6,6-trimethyl-2,7-dioxobicyclo-(3,2,2)nonan-3-one + H2O + NADP+
   catalysed by: 6-oxocineole oxygenase
4. 1,6,6-trimethyl-2,7-dioxobicyclo-(3,2,2)nonan-3-one => 4,5-dihydro-5,5-dimethyl-4-(3-oxobutyl)furan-2(3H)-one
